flavonoid di-C-glucosylation (part 1 of 2)

Organisms with evidence: Citrus x clementina, Citrus hanaju, Citrus japonica, Citrus sinensis, Citrus trifoliata, Citrus unshiu
Source: PlantCyc 17.0

Identifier: PWY-7897
Pathway class: Flavonoid Biosynthesis
Expected taxonomic range: Magnoliopsida
References: PMID 28370711, 26462718

Summary:
General Background Most flavonoid glycosides are O-glycosides, in which the sugar is linked to the flavonoid skeleton by an oxygen atom. In C-glycossylated flavonoids the anomeric carbon of the sugar is directly bound to an aromatic ring carbon through a C-C bond [PMID 17404902, 16305533]. Unlike the O-glycosidic bonds, C-glycosidic bonds are resistant to acid hydrolysis and glycosidase cleavage, and thus exhibit different properties from other glycosides [PMID 26462718]. C-glycosylated compounds occur in many plants, including species of bryophytes, pteridophytes, gymnosperms, and angiosperms. In addition, C-glycosides of flavonoids have been found in many plants. For example, citrus plants contain a large amount of C-glycosylflavonoids in their fruits and leaves, including both mono- and di-C-glucosides [PMID 11397442, 17960080]. C-glycosylated flavonoids are known to have medicinal properties, including antioxidant, antitumor, hepatoprotective, antidiabetic, and anti-inflammatory activities, indicating the potential health benefits of these compounds [PMID 26462718]. About This Pathway The enzymes that form the C-C bond of C-glycosylated compounds are known as C-glycosyltransferases (CGTs). Several CGT genes were identified from citrus trees, including Citrus clementina (clementine), Citrus hanaju, Citrus japonica (Kumquat), Citrus sinensis (navel orange), Citrus trifoliata (trifoliate orange), and Citrus unshiu (satsuma mandarin). The enzymes were more than 95% identical to each other, and 48% and 44% identical to the enzymes from rice and buckwheat, respectively [PMID 28370711]. The genes from Citrus japonica and Citrus unshiu were recombinantly expressed and purified and their activity was studied in detail. Both enzymes could act on the open-circular form of the flavanone 2-hydroxynaringenin. While the product of this glycosylation can undergo dehydration to form vitexin and isovitexin (probably due to the activity of an uncharacterized enzyme), it could also be C-glucosylated again. The second glycosylation also requires the open circular form of the substrate, as the enzyme does not act on vitexin and isovitexin. The product of this second glucosylation can also undergo dehydration, forming vicenin-2. The results indicate that the citrus CGT is able to catalyze both the first C-glucosylation and the successive second C-glucosylation of flavonoids [PMID 28370711]. In addition to its activity against the open circular forms of 2-hydroxyflavanones such as 2-hydroxynaringenin and 2,5,7-trihydroxyflavanone, the enzyme was also active against flavonoids having 2',4',6'-trihydroxyacetophenone-like structures such as phloretin, 2,4,6-trihydroxybenzophenone, 2',4',6'-trihydroxyacetophenone, 2,4,6-trihydroxybenzaldehyde, and maclurin, although with 2',4',6'-trihydroxyacetophenone, 2,4,6-trihydroxybenzaldehyde, and maclurin the enzyme formed only mono-C-glucosides. UDP-xylose could be used as an alternative sugar donor [PMID 28370711]. The enzyme did not act on compounds without the 2',4',6'-trihydroxyacetophenone structure, such as (2S)-naringenin, apigenin, quercetin, isoliquiritigenin, n-propyl gallate, and 2,4'-dihydroxyacetophenone [PMID 28370711].

Reactions in order (part 1 of 2):
1. 4-coumarate + coenzyme A + ATP => (E)-4-coumaroyl-CoA + AMP + pyrophosphate (EC 6.2.1.12; 4-COUMARATE--COA-LIGASE-RXN)
   enzyme: 4-coumarate coenzyme A ligase [Lithospermum erythrorhizon], encoded by LE4CL-1; activated by Mg2+ (allosteric); evidence: PMID 8564301, 12232327. Note: 4-coumarate coenzyme A ligase (4CL) is the first enzyme involved in the conversion of 4-coumarate to 4-hydroxybenzoate, an important intermediate in the biosynthesis of quinones, general phenylpropanoid biosynthesis, and lignin biosynthesis. Two near full-length cDNAs (LE4CL-1, LE4CL-2), which encode 4-coumarate coenzyme A ligase (4CL), were cloned from a library of Lithospermum erythrorhizon. Genomic southern blot experiments suggested that there are probably three copies of LE4CL-1, whose transcription level was higher than that of LE4CL-2, in the Lithospermum erythrorhizon genome. The enzyme activity was demonstrated in cell free extracts, and was dependent on ATP, Mg2+, and coenzyme A.
   enzyme: 4-coumarate coenzyme A ligase [Arabidopsis thaliana], encoded by 4CL5 (AT3G21230)
   enzyme: 4-Coumarate:coenzyme A ligase [Sorghum bicolor], encoded by Sb04g005210.1; evidence: PMID 22313236. Note: 4-coumarate:CoA ligase (4CL) catalyzes the formation of 4-coumaroyl CoA, a precursor of monolignols. Phylogenetic analysis of the sorghum genome revealed 24 4CL(-like) proteins, five of which cluster with bona fide 4CLs from other species. Using a map-based cloning approach and analysis of two independent mutant alleles, the sorghum brown midrib2 (bmr2) locus was shown to encode 4CL. In vitro enzyme assays indicated that its preferred substrate is 4-coumarate. Missense mutations in the two bmr2 alleles result in loss of 4CL activity, probably as a result of improper folding as indicated by molecular modeling. Bmr2 is the most highly expressed 4CL in sorghum stems, leaves and roots, both at the seedling stage and in pre-flowering plants, but the products of several paralogs also display 4CL activity and compensate for some of the lost activity. The contribution of the paralogs varies between developmental stages and tissues. Gene expression assays indicated that Bmr2 is under auto-regulatory control, as reduced 4CL activity results in over-expression of the defective gene. Several 4CL paralogs are also up-regulated in response to the mutation.
   enzyme: 4-coumarate--CoA ligase [Oryza sativa], encoded by LOC_Os02g08100.1 (LOC_Os02g08100); evidence: PMID 21807887. Note: 4-Coumarate:coenzyme A ligase (4CL; EC 6.2.1.12) is a key enzyme in the phenylpropanoid metabolic pathways for monolignol and flavonoid biosynthesis. Its function is not completely understood in monocotyledons, which display a different monolignol composition and phenylpropanoid profile. In this study, five members of the 4CL gene family in the rice (Oryza sativa) genome were cloned and analyzed. Suppression of the expression of one of them, Os4CL3, resulted in significant lignin reduction, shorter plant growth, and other morphological changes. The 4CL-suppressed transgenics also displayed decreased panicle fertility, which may be attributed to abnormal anther development as a result of disrupted lignin synthesis. This study demonstrates that the rice 4CLs exhibit different in vitro catalytic properties from those in dicots and that 4CL-mediated metabolism in vivo may play important roles in regulating a broad range of biological events over the course of rice growth and development.
   enzyme: 4-coumarate--CoA ligase [Petroselinum crispum], encoded by 4CL2; evidence: PMID 921295, 3169018, 23644174. Note: There are two 4-coumarate:CoA ligase (4CL) isoenzymes in parsley (Petroselinum crispum, enoded by the 4CL1 and 4CL2 genes. The enzymes are specific for cinnamate and its ring-substituted derivatives. Similar activity has been observed with 4-coumarate and ferulate. The enzymes activity increases greatly upon irradiation of the cells. Near full-length cDNAs corresponding to the two genes have been sequenced and their primary structures were deduced. In order to purify the enzymes, RNA isolated from elicitor-treated cells was translated in vitro, and the products were immunoprecipitated with 4CL-specific antiserum and separated by two-dimensional polyacrylamide-gel electrophoresis. The two isoenzymes, which are nearly identical in their primary structures, are indistinguishable with regard to substrate specificity. The 4CL2 gene has been cloned and expressed in Escherichia coli for multiple projects aimed at the recombinant production of flavonoids [PMID 17468269, 23644174].
   enzyme: 4-coumarate:coenzyme A ligase [Pinus massoniana], encoded by 4CL1. Note: The coumarate:coenzyme A ligase 1 gene, isolated from Pinus massoniana Lamb (Pm4CL1), was functionally characterized using transgenic tobacco (Nicotiana tabacum L.) as a model plant. Results revealed that 4CL1 enzyme activity and lignin content in most antisense Pm4CL1 transgenic tobacco lines were decreased as compared to wild-type. In contrast, in the sense Pm4CL1 transgenic tobacco lines, average 4CL1 enzyme activity and lignin content were increased. These results support the participation of Pm4CL1 in lignin biosynthesis in P. massoniana.
   enzyme: 4-coumarate-CoA ligase [Arabidopsis thaliana], encoded by 4CL1 (AT1G51680), 4CL2 (AT3G21240), 4CL3 (AT1G65060); evidence: PMID 10417722. Note: 4-coumarate coenzyme A ligase is encoded by a gene family of three members, 4CL1, 4CL2 and 4CL3. The 4CL1, 4CL2 and 4CL3 proteins were expressed in E. coli where they were shown to have different substrate specificities. 4CL1 has higher substrate specificity for 4-coumarate and caffeate than ferulate. 4CL2 has higher specificity for caffeate than coumarate, and ferulate is not a substrate of 4CL2. 4CL3 has higher specificity for 4-coumarate than caffeate and ferulate. All three proteins are also able to convert cinnamate, albeit with low efficiency, and none would convert sinapate.
   enzyme: 4-coumarate coenzyme A ligase [Arabidopsis thaliana], encoded by 4CL1 (AT1G51680); evidence: PMID 10417722. Note: 4-coumarate coenzyme A ligase is encoded by a gene family of three members, 4CL1, 4CL2 and 4CL3. The 4CL1, 4CL2 and 4CL3 proteins were expressed in E. coli where they were shown to have different substrate specificities. 4CL1 has higher substrate specificity for 4-coumarate and caffeate than ferulate. 4CL2 has higher specificity for caffeate than coumarate, and ferulate is not a substrate of 4CL2. 4CL3 has higher specificity for 4-coumarate than caffeate and ferulate. All three proteins are also able to convert cinnamate, albeit with low efficiency, and none would convert sinapate.
   enzyme: 4-Coumarate:coenzyme A ligase [Panicum virgatum], encoded by Pavirv00037939m; evidence: PMID 21790609. Note: 4-Coumarate:coenzyme A ligase (4CL) is one of the key enzymes involved in the monolignol biosynthethic pathway. Two homologous 4CL genes, Pv4CL1 and Pv4CL2, were identified in switchgrass (Panicum virgatum) through phylogenetic analysis. Gene expression patterns and enzymatic activity assays suggested that Pv4CL1 is involved in monolignol biosynthesis. Stable transgenic plants were obtained with Pv4CL1 down-regulated. RNA interference of Pv4CL1 reduced extractable 4CL activity by 80%, leading to a reduction in lignin content with decreased guaiacyl unit composition. Altered lignification patterns in the stems of RNAi transgenic plants were observed with phloroglucinol-HCl staining. The transgenic plants also had uncompromised biomass yields. The results supports that Pv4CL1, but not Pv4CL2, is the key 4CL isozyme involved in lignin biosynthesis.
   enzyme: 4-coumarate coenzyme A ligase [Lithospermum erythrorhizon], gene not recorded
   enzyme: 4-coumarate:CoA ligase [Hypericum calycinum], encoded by CNL; activated by K+, Mg2+; located in peroxisome; evidence: PMID 22992510. Note: CNL has cinnamate:CoA ligase activity based on in vitro assays. Though CNL can act on a number of substrates, the level of activity is substantially reduced when compounds other than trans-cinnamate are used in the assay. For example, CoA ligase activity is drops by almost 80% when 4-coumarate is used as the substrate. Transcripts of CNL are up-regulated following treatment with a yeast elicitor and prior to production of the hyperxanthone E phytoalexin suggesting that this enzyme helps to shunt trans-cinnamate towards benzenoid compound biosynthesis, such as hyperxanthone E biosynthesis, and away from phenylpropanoid biosynthesis. The activity of this enzyme depends on Mg2+ and K+. Optimal concentrations for these cations are 2.5 and 100 mM, respectively.
   enzyme: 4-coumarate:CoA ligase [Petunia x hybrida], encoded by CNL; located in peroxisome; evidence: PMID 22649270, 22771854. Note: CNL (CiNnamate:CoA Ligase),also known as AAE (Acyl Activating Enzyme), is believed to perform the first committed step in a benzenoid biosynthetic route in Petunia x hybrida [PMID 22771854, 22649270]. Recombinant His-tagged CNL affinity-purified from E.coli showed activity with 4-coumarate, trans-caffeate, and trans-cinnamate in vitro. But, it had the highest affinity for and highest catalytic activity with trans-cinnamate suggesting that this is the preferred endogenous substrate for this enzyme. CNL/AAE did not show any activity with ferulic acid, benzoic acid, or short, medium, or long-chain fatty acids. Its cinnamate:CoA ligase activity was further supported through experiments performed using a chemically refolded recombinant preparation of CNL derived from a cDNA that gives rise to a shorter protein. Several additional types of evidence support the identity of CNL/AAE as a trans-cinnamate:CoA ligase. First, changes in AAE transcripts levels seem to match those observed for other enzymes participating in the floral volatile benzenoid/phenylpropanoid biosynthetic pathway and CNL/AAE transcripts are similarly expressed at a notably higher level in petal limb tissue. Second, RNAi-based analyses reveal that knocking down CNL/AAE transcript levels compromise the ability of the plants to produce benzenoid compounds downstream of benzoyl-CoA such as phenylethylbenzoate and benzylbenzoate. Finally, CNL/AAE localizes to the peroxisome consistent with the localization of another enzyme in this pathway [PMID 22649270, 22771854, 19659733].
2. 3 H+ + (E)-4-coumaroyl-CoA + 3 malonyl-CoA => naringenin chalcone + 3 CO2 + 4 coenzyme A (EC 2.3.1.74; NARINGENIN-CHALCONE-SYNTHASE-RXN)
   enzyme: chalcone synthase [Equisetum arvense], gene not recorded. Note: Enzyme extract from infertile E.arvense shoots was gel filtered and the peak fraction was labelled radioactively for flavonoid products. Followed by analysis on TLC plates and autoradiography. One fraction catalyzed the time-dependent formation of nargenin indicating the presence of chalcone synthase. Further biochemical characterization was carried out to determine substrate specificity as well as inhibitor studies [PMID 21353683].
   enzyme: chalcone synthase [Cannabis sativa], encoded by PKS; evidence: PMID 15120113. Note: This gene was initially thought to encode a protein with olivetolic acid synthase activity. However, when the gene was heterologously expressed in E. coli, the purified enzyme was unable to catalyze the formation of either olivetolate or olivetol. The enzyme was shown, however, to allow for the condensation of coumaroyl-CoA with malonyl-CoA to form 2',4,4',6'-tetrahydroxychalcone.
   enzyme: naringenin-chalcone synthase [Petunia x hybrida], encoded by CHS-A; evidence: PMID 8562849, 2806915, 3016642, 1344889, 16668613. Note: Chalcone Synthase (CHS) is a key enzyme in the biosynthesis of all classes of flavonoids. Despite the fact that Petunia x hybrida contains several genes that resemble CHS, hybridization experiments and sequence analysis have suggested that only one transcriptionally active CHS gene is present in petals. The gene, named CHS-A, has been cloned and studied [PMID 2806915, 2103446], and has been expressed in E. coli with a high efficiency. A 67 bp promoter region directs flower-specific expression, which was shown to depend on sugar [PMID 16668565, 12223616] and gibberellin A3. Variation of the expression of CHS results in changes in the color of flowers. The introduction of CHS-A transgenes, which results in degradation of mRNA and loss of activity, has been used to generate various colors in Petunia plants [PMID 10929102, 16143597, 18763108, 22288551]. The CHS-A gene of Petunia has been used in various engineered pathways for the production of flavonoids [PMID 17468269, 21320631]. For mRNA extraction flower petals of Petunia × hybrida were used
   enzyme: naringenin chalcone synthase [Arabidopsis thaliana], encoded by AT5G13930
   enzyme: aromatic polyketide synthase [Rubus idaeus], encoded by PKS1; evidence: PMID 11437245. Note: A cDNA clone was isolated from cell cultures of rasberry. The cDNA encodes a protein sequence that shares identity with chalcone synthase. The gene named RiPKS1 was recombinantly expressed in E.coli and functionally characterized. The enzyme produced P-coumoryltriactate acid lactone as the main product and chalcone as the minor one.
   enzyme: aromatic polyketide synthase [Rubus idaeus], encoded by PKS3; evidence: PMID 11437245. Note: A cDNA clone was isolated from cell cultures of rasberry. The cDNA encodes a protein sequence that shares identity with chalcone synthase. The gene named RiPKS3 was recombinantly expressed in E.coli and functionally characterized. The enzyme produced chalcone as the main product and P-coumoryltriactate acid lactone.
   enzyme: chalcone synthase [Humulus lupulus], encoded by CHS; evidence: PMID 15170123. Note: The Humulus lupulus gene CHS_H1 was isolated from the cone of hop plants. The gene was heterologously expressed in E. coli. In the presence of p-coumaryl-CoA, the enzyme produced 4-coumaroyltriacetate lactone, bis-noryangonin and (2S)-naringenin (which is reported to be produced both spontaneously or via enzymatic conversion [PMID 15170123]). When isovaleryl-CoA is used as start substrate instead of p-coumaryl-CoA, CHS_H1 was shown to produce not only phlorisovalerophenone but also 6-isobutyl-4-hydroxy-2-pyrone, and 6-(4-methyl-2-oxopentyl)-4-hydroxy-2-pyrone. It is important to note however that, although substantial amounts of 6-isobutyl-4-hydroxy-2-pyrone have been detected in the in vitro experiments, this existence of this compound in the hop cone or beer has not been reported, thereby raising the question as to whether it might be an experimental artifact.
3. naringenin chalcone => (2S)-naringenin (EC 5.5.1.6; APIGNAR-RXN)
   enzyme: chalcone isomerase [Lotus japonicus], encoded by Lj5g0014981, Lj5g0004759
   enzyme: chalcone isomerase [Hordeum vulgare], gene not recorded; evidence: PMID 12527208. Note: The barley chalcone flavonone isomerase (Cfi ) genes indicated high similarity to the maize Cfi gene, except that the barley gene lacked intron 3. The Cfi gene exists as a single copy in barley. Comparison of alleles obtained from an anthocyanin-less mutant (ant-30) to their corresponding wild type alleles revealed the type of mutation and resulting lack in protein (Cfi) functionality. The results confirmed the hypothesis that the ant30 phenotype is indeed caused by mutations in the Cfi gene. Accession numbers of the sequences submitted to the GenBank: barley Cfi gene genomic sequence AF474923.
   enzyme: chalcone isomerase [Arabidopsis thaliana], encoded by AT3G55120, AT5G66220
   enzyme: chalcone isomerase [Medicago sativa], encoded by CHI1; evidence: PMID 8193301, 10966651, 11955065, 11698411. Note: Chalcone isomerase catalyzes the intramolecular cyclization of bicyclic chalcones (synthesized by EC 2.3.1.74, naringenin-chalcone synthase) into tricyclic (S)-flavanones, an essential step in the biosynthesis of flavonoids, including anthocyanin floral pigments, inducers of Rhizobium nodulation genes, and antimicrobial phytoalexins. In Medicago sativa the enzyme is encoded by two genes - CHI1 and CHI2. The two genes have been cloned and sequenced. Expression studies have shown that expression is high in root tips and entire young roots, but low in effective nodules elicited by wild-type strains of Rhizobium meliloti, and very low in aerial portions of the plant (stems, leaves, flowers). Wounding the cotyledons results in a rapid increase in the transcript level. The CHI1 gene has been cloned and expressed in Escherichia coli, and the recombinant protein has been purified and crystalized in complex with (2S)-naringenin, and the structure has been reported at a resolution of 1.85 A. Two sets of hydrogen bonds may possess critical roles in catalysis. The model suggests that the enzyme catalyzes the reaction by selectively binding an ionized chalcone in a conformation conducive to ring closure in a diffusion-controlled reaction.
   enzyme: chalcone isomerase [Oryza sativa], encoded by OJ1754_E06.14; evidence: PMID 12527208
4. (2S)-naringenin + a reduced [NADPH-hemoprotein reductase] + dioxygen => 2-hydroxynaringenin + an oxidized [NADPH-hemoprotein reductase] + H2O + H+ (EC 1.14.14.162; RXN-14069)
   enzyme: naringenin 2-hydroxylase [Oryza sativa], encoded by CYP93G2; evidence: PMID 20647377. Note: The P450 monoxygenase CYP93G2 was analyzed by recombinant enzyme assays and with transgenic arabidopsis and in a CYP93G2 T-DNA insertion mutant rice. The expressed protein is closely related to Sorghum CYP93G3 with 69.7% sequence identity, has 518 amino acids with a signature sequences of a pro hinge region, an oxygen-binding pocket and a heme-binding motif of P450 enzymes.
5. 2-hydroxynaringenin <=> 1-(4-hydroxyphenyl)-3-(2,4,6-trihydroxyphenyl)propane-1,3-dione (RXN-11684; spontaneous)
6. 1-(4-hydroxyphenyl)-3-(2,4,6-trihydroxyphenyl)propane-1,3-dione + UDP-α-D-glucose => 3-C-glucosyl-2,4,4',6-tetrahydroxydibenzoylmethane + UDP + H+ (EC 2.4.1.360; RXN-11685)
   enzyme: 2,4,4',6-tetrahydroxydibenzoylmethane 3-C-glucosyltransferase [Citrus japonica], encoded by CGT; evidence: PMID 28370711, 23246521. Note: Citrus plants contain a large amount of C-glycosylflavonoids in their fruits and leaves, including both mono- and di-C-glucosides [PMID 11397442, 17960080]. These compounds are formed from flavonoids by the action of C-glycosyltransferases (CGTs). A search of the EST database of citrus plants using a buckwheat CGT gene as a query identified several candidates that were highly similar to each other. Using primers designed based on these sequences, a GCT gene was amplified from a Citrus japonica (Kumquat) cDNA library. The deduced amino acid sequence of the kumquat CGT gene is more than 98% identical to CGTs from othe citrus trees, and 48% and 44% identical to the enzymes from rice and buckwheat, respectively. The gene was cloned with a His6 tag and expressed in Escherichia coli, and the recombinant protein was purified. When assayed with the flavanone 2-hydroxynaringenin, C-glucosylation activity was observed. The enzyme does not act directly on 2-hydroxynaringenin, but on its open-circular form 1-(4-hydroxyphenyl)-3-(2,4,6-trihydroxyphenyl)propane-1,3-dione, which exists in equilibrium with 2-hydroxynaringenin. In acidic conditions the product of this glycosylation undergoes dehydration to form vitexin and isovitexin This conversion is probably the result of the activity of another enzyme. The second C-glucosylation appears to also require the open circular form, as the enzyme does not act on vitexin and isovitexin. The product of this second glucosylation also undergoes dehydration under acidic conditions, forming vicenin-2. The results indicate that the citrus CGT is able to catalyze both the first C-glucosylation and the successive second C-glucosylation of flavonoids. In addition to its activity against the open circular forms of 2-hydroxyflavanones such as 2-hydroxynaringenin and 2,5,7-trihydroxyflavanone, the enzyme was also active against flavonoids having 2',4',6'-trihydroxyacetophenone-like structures such as phloretin, 2,4,6-trihydroxybenzophenone, 2',4',6'-trihydroxyacetophenone, 2,4,6-trihydroxybenzaldehyde, and maclurin, although with 2',4',6'-trihydroxyacetophenone, 2,4,6-trihydroxybenzaldehyde, and maclurin the enzyme formed only mono-C-glucosides. UDP-xylose could be used as an alternative sugar donor. The enzyme did not act on compounds without the 2',4',6'-trihydroxyacetophenone structure, such as (2S)-naringenin, apigenin, quercetin, isoliquiritigenin, n-propyl gallate, and 2,4'-dihydroxyacetophenone. Expression of the enzyme in Escherichia coli resulted in conversion of both 2-hydroxynaringenin and phloretin to their respective di-C-glucosides. Expression of the gene was detected in all of the plant organs included in the analyses, but particularly in the leaves and the flowers.
   enzyme: 8C-naringenin dibenzoylmethane tautomer glucosyltransferase [Fagopyrum esculentum], encoded by UGT708C1; activated by Al3+. Note: The enzymatic activity to C-glucosylate 2-hydroxyflavanones in 6C and 8C position of the A-ring was detected in crude enzyme extracts of Fagopyrum esculentum. The protein was partially purified and biochemically characterized. The C-glycosyl glucosyltransferase was shown to catalyze the formation of 6C-glucosyl-2-hydroxynaringenin and 8C-glucosyl-2-hydroxynaringenin from the respective 2-hydroxylated naringenin precursors. It also carried out the 6C- and 8C-glucosylation of 2,5,7-trihydroxyflavanone (open tautomeric form) to generate 6C-glucosyl-2,5,7-trihydroxyflavanone and 8C-glucosyl-2,5,7-trihydroxyflavanone, respectively.
   enzyme: 6C-naringenin dibenzoylmethane tautomer glucosyltransferase [Fagopyrum esculentum], encoded by UGT708C1; activated by Al3+. Note: The enzymatic activity to C-glucosylate 2-hydroxyflavanones in 6C and 8C position of the A-ring was detected in crude enzyme extracts of Fagopyrum esculentum. The protein was partially purified and biochemically characterized. The C-glycosyl glucosyltransferase was shown to catalyze the formation of 6C-glucosyl-2-hydroxynaringenin and 8C-glucosyl-2-hydroxynaringenin from the respective 2-hydroxylated naringenin precursors. It also carried out the 6C- and 8C-glucosylation of 2,5,7-trihydroxyflavanone (open tautomeric form) to generate 6C-glucosyl-2,5,7-trihydroxyflavanone and 8C-glucosyl-2,5,7-trihydroxyflavanone, respectively.
   enzyme: 6C-naringenin dibenzoylmethane tautomer glucosyltransferase [Oryza sativa], encoded by CGT; evidence: PMID 19411659. Note: A protein fraction from rice tissues with C-glycosyltransferase activity was chromatographically purified, and sequenced. The protein sequence was blasted against the rice genome and the corresponding gene isolated and cloned. The gene named OsCGT belongs to the O-glycosyltransferase family, but specifically C-glycosylates and has negligible O-glycosyltransferase activity.
   enzyme: C-glucosyltransferase [Oryza sativa], encoded by CGT; evidence: PMID 19411659. Note: A protein fraction from rice tissues with C-glycosyltransferase activity was chromatographically purified, and sequenced. The protein sequence was blasted against the rice genome and the corresponding gene isolated and cloned. The gene named OsCGT belongs to the O-glycosyltransferase family, but specifically C-glycosylates and has negligible O-glycosyltransferase activity.
